MNXR191778: reaction in the MetaNetX namespace

Reaction: superoxide (MNXM1107906) + 2 NAD(P) (MNXM137) + Cr(3+) (MNXM46641) = 2 NAD(P)H (MNXM162231) + Cr(6+) (MNXM16698) + O2 (MNXM735438)
Not balanced or not checked.
Compounds:
- superoxide (MNXM1107906; chebi:18421), O2, charge -1, SMILES [O][O-]
- NAD(P) (MNXM137; metacycM:NAD-P-OR-NOP), C21H25N7O14P2*, charge -1, SMILES [*]O[C@@H]1[C@H](O)[C@@H](COP(=O)([O-])OP(=O)([O-])OC[C@H]2O[C@@H]([N+]3=CC=CC(C(N)=O)=C3)[C@H](O)[C@@H]2O)O[C@H]1N1C=NC2=C(N)N=CN=C21
- Cr(3+) (MNXM46641; chebi:49544), Cr, charge 3, SMILES [Cr+3]
- NAD(P)H (MNXM162231; metacycM:NADH-P-OR-NOP), C21H26N7O14P2*, charge -2, SMILES [*]O[C@@H]1[C@H](O)[C@@H](COP(=O)([O-])OP(=O)([O-])OC[C@H]2O[C@@H](N3C=CCC(C(N)=O)=C3)[C@H](O)[C@@H]2O)O[C@H]1N1C=NC2=C1N=CN=C2N
- Cr(6+) (MNXM16698; chebi:33007), Cr, charge 6, SMILES [Cr+6]
- O2 (MNXM735438; chebi:15379), O2, charge 0, SMILES O=O

The same reaction in each source database:
- MetaCyc RXN0-3381: Cr6+ + 2 NAD(P)H + dioxygen => Cr3+ + 2 NAD(P)+ + superoxide + 2 H+
- ModelSEED rxn45611: O2 + Chromium (VI) + 2 NADH-P-OR-NOP = 2 H+ + O2- + Chromium (III) + 2 NAD-P-OR-NOP
